SEED subsystem: Utilization of glutathione as a sulphur source

Variant code:
1-complete set of known pathway functions

2,3,4-transporter: anotations are suggested, based on clustering of corresponding genes to 1st function